CLTCL1
Type: protein
Organism: Homo sapiens
Identifier: P53675
Protein name: Clathrin heavy chain 2

Targets:
- CLTCL1 is a component of AP-1/clathrin vescicle (complex). PMID 23103167
- CLTCL1 is a component of AP-2/clathrin vescicle (complex). PMID 24789820
- CLTCL1 is a component of AP-3/clathrin vescicle (complex). PMID 23103167